Pathway figure: Linear ubiquitination signals in adaptive immune responses
Paper: Linear ubiquitination signals in adaptive immune responses. Fumiyo Ikeda. Immunol Rev. ;266(1):222-236. PMC4506786, F4
Candidate Homo sapiens genes, from OCR of the figure and alias matching: TNF, TRADD, TRAF2, TRAF5, CYLD, RIPK1, FADD, OTULIN, SHARPIN

Caption: The LUBAC complex participates not only in the TNFR complex I-mediated NF-κB signaling pathway, but also in the TNFR complex II-dependent apoptosis pathway. Sharpin inhibits TNFR complex II directly. HOIP and HOIL-1L play a role in the apoptosis regulation. An involvement of linear ubiquitinated substrates, DUBs such as OTULIN and CYLD is elusive.
